Relations of Homo sapiens OR52L1 in Comparative Toxicogenomics Database, through Pathway Commons

OR52L1 is affected by Resveratrol [PMID 23557933]; aflatoxin B1 [PMID 27153756]; benzo[a]pyrene [PMID 27901495]; propanal [PMID 26079696].